# PSD
Organism: Homo sapiens
Identifier: A5PKW4
Protein name: PH and SEC7 domain-containing protein 1

Regulation collected from pathway and interaction resources:
Binding partners, no direction known: GLRA2 [HPRD, SPIKE; PMID 16169070]; GMFG [HPRD, SPIKE; PMID 16169070]; GNB5 [HPRD, SPIKE; PMID 16169070]; HEXD [HPRD, SPIKE; PMID 16169070, 17145710]; RAB40C [HPRD, SPIKE; PMID 16169070]

Intercellular roles and location: intracellular, plasma membrane